Curated chemical-gene interactions, Comparative Toxicogenomics Database
Organism: Homo sapiens

The compound results in decreased activity of protein:
- BCHE (PMID 18656440)
- KCNH2 (PMID 28551711)

Interactions in context:
- the compound inhibits the reaction [BCHE protein results in increased hydrolysis of acetylthiocholine iodide] (PMID 28299395)
- the compound inhibits the reaction [BCHE protein results in increased hydrolysis of Butyrylthiocholine] (PMID 32278739)
- the compound inhibits the reaction [BCHE protein results in increased hydrolysis of phenyl valerate] (PMID 28299395)

Effects on cell and tissue processes:
- the compound results in decreased cholinesterase activity, in Plasma (PMID 32795450)

Compound: profenamine (MeSH C084820)
